EC 3.4.22.1: cathepsin B (BRENDA) (part 1 of 17)
Reaction: Hydrolysis of proteins with broad specificity for peptide bonds. Preferentially cleaves -Arg-Arg-/- bonds in small molecule substrates (thus differing from cathepsin L). In addition to being an endopeptidase, shows peptidyl-dipeptidase activity, liberating C-terminal dipeptides
Class: Hydrolases > Acting on peptide bonds (peptidases) > Cysteine endopeptidases
Synonyms: AC-5, AC-cathB-1, AC-cathB-2, APP secretase, cat B, CatB, CatB1, Cath B, Cath-B, CathB, cathepsin B, cathepsin B proteinase, cathepsin B-like AC-5, cathepsin B-like counter-defence protein, cathepsin B-like cysteine protease, cathepsin B-like cysteine protease 1, cathepsin B-type cysteine protease, cathepsin B1, cathepsin B2, cathepsin II, cathepsin-B, CmCatB1, CmCatB2, CP-2, CPB, CsCB1, CsCB2, CsCB3, CsCB4, CTB, CTSB, cysteine cathepsin, DEVDase, LycCatB, MmeCB, More, Na-CP-2, Na-CP-3, Na-CP-4, Na-CP-5, nfcpb, nfcpb-L, rFgCatB2, Sm31, SmCatB, SmCB1, toxopain-1, TrCB1.1, TrCB1.2, TrCB1.3, TrCB1.4, TrCB1.5, TrCB1.6

Protein in Homo sapiens: studied in [Brzin 1988, Buttle 1988, Baricos 1988, Simon 1986, Rich 1986, Gounaris 1982, Barrett 1981, Evans 1978, Swanson 1974, Musil 1991, Chan 1986, Steed 1998, Melo 2001, Menard 2001, Schaschke 2002, Nakagomi 2002, Taggart 2001, Almeida 2001, Taha 2006, Schmid 2007, Serveau-Avesque 2006, Myers 2007, Hoang 2008a, Fujisawa 2007, Bueth 2007]; studied in [Sandes 2007, Gunatilleke 2008a, Nagaraj 2006, Hasan 2006, Gunatilleke 2008b, Rhee 2009, Hamer 2009, Kim 2008, Herszenyi 2008a, Abu Ajaj 2009, Herszenyi 2008b, Cavallo-Medved 2009, Czyzewska 2008, Devetzi 2009, Redzynia 2008, Yamaguchi 2008, Elkaim 2008, Ha 2008, Fricker 2008, Giusti 2008, Schenker 2008, Aoki 2008, Geraghty 2008, Wang 2008, Colin 2009]; studied in [Li 2009a, Momeny 2010, Morishige 2010, Hwang 2009b, Cunha 2009, Pucer 2010, Song 2010, Li 2009b, Kenig 2010, Colella 2010, Bhoopathi 2010, Tomoo 2010, Huryn 2009, Spencer 2009a, Casini 2010, Kolwijck 2010a, Mirkovic 2009, Pungercar 2009, Moles 2009, Reich 2009, Beckham 2009, Kolwijck 2010b, Duncan 2009, Zhou 2010, Puissant 2010]; studied in [Joy 2010, Gole 2009, Murata 2010, Bien 2010, Valadares 2010, Asai 2011, Wisastra 2011, Wyczalkowska-Tomasik 2012, Sosic 2013]; recombinant proenzyme [Quraishi 2001]; CTSB (P07858) [Krupa 2002, Therrien 2001, Lindkvist 2006, Cotrin 2004, Pan 2005, Cunha 2005, Frlan 2006, Troy 2004, Zeng 2006, Laurent-Matha 2006, Premzl 2006, Wieczerzak 2005, Link 2007, Caglic 2009, Costa 2010, Gogiel 2012, Kim 2013, Morchang 2013, Edem 2014, Bian 2015, Zhang 2017, Schmitz 2019, Sosic 2018, Mijanovic 2019, Chen 2018]; CTSB (P07858) [Kryczka 2019, Ramalho 2015]; recombinant protein [Cezari 2002]; commercial preparation [Cathers 2002, Del Nery 2000]; CTSB (P07858) (gene CATB or CTSB) [Hwang 2009a]; healthy women and patients with pelvic inflammatory disease [Tsai 2009]
Reaction and mechanism in Homo sapiens: Hydrolysis of proteins with broad specificity for peptide bonds. Preferentially cleaves -Arg-Arg-/- bonds in small molecule substrates (thus differing from cathepsin L). In addition to being an endopeptidase, shows peptidyl-dipeptidase activity, liberating C-terminal dipeptides (kinetics) [Therrien 2001]; Hydrolysis of proteins with broad specificity for peptide bonds. Preferentially cleaves -Arg-Arg-/- bonds in small molecule substrates (thus differing from cathepsin L). In addition to being an endopeptidase, shows peptidyl-dipeptidase activity, liberating C-terminal dipeptides (cathepsin B possesses a long and narrow substrate-binding active site cleft with catalytic residue Cys, the surfaces of the S1 and S1' subsites are negatively charged due to presence of Glu122 and Glu194, the occluding loop of residue 105-125 is a structural feature containing the two positively charged His residues, His110 and His111, overview) [Tomoo 2010]
Natural substrates and products in Homo sapiens: Proteins + H2O -> ? [Brzin 1988, Buttle 1988, Baricos 1988, Rich 1986, Gounaris 1982, Barrett 1981, Evans 1978, Swanson 1974, Musil 1991, Chan 1986, Steed 1998]; Proteins + H2O -> ? (plays a role in cancer invasion and metastasis) [Simon 1986]; Collagen + H2O -> ? [Rhee 2009]; cathepsin B is an intracellular lysosomal cysteine proteinase that can degrade extracellular components including collagen and protein turnover in the lysosomal system. Cathepsin B plays an important role in the resolution of organic matrix, a final step in bone resorption. It is also known to play an important role in the initiation and perpetuation of inflammatory processes [Rhee 2009]; NF-kappaB induced up-regulation of cathepsin B expression contributes to the invasive property of the 143B cells lacking mtDNA, overview. Extracellularly released cathepsin B can act alone or in concert with some matrix metalloproteinases [Hamer 2009]; disturbances in the regulation of the intracellular activities and uncontrolled release of cathepsins from lysosomes have been implicated in many disease states, such as osteoporosis, inflammatory diseases, and tumor progression [Caglic 2009]; cathepsin B, together with cathepsin L, urokinase-type plasminogen activator and its inhibitor PAI-1, plays an important role in colorectal cancer invasion. Correlation analysis of proteolytic enzymes in colorectal cancer, overview [Herszenyi 2008a]; Phe-Lys-4-aminobenzyloxycarbonyl-doxorubicin prodrug-albumin + H2O -> ? (albumin-binding prodrug of doxorubicin, which incorporates a maleimide moiety and a 4-aminobenzyloxycarbonyl spacer coupled to the dipeptide Phe-Lys, is cleaved by cathepsin B and in tumor homogenates of MDA-MB 435 tumor cells from in vitro culture transplanted subcutaneously into the left flank region of mice, overview) [Abu Ajaj 2009]; cathepsin B is a target of Hedgehog signaling in pancreatic cancer, downregulation of CATB by Hedgehog, cyclopamine reduces CATB protein and mRNA levels. CATB might influence pancreatic cancer cell invasiveness [Hwang 2009a]; additional information; comment, then products: the enzyme plays an important role in cancer invasion and metastasis, the enzyme content is positively correlated with tumors in different tissue types (not stated) [Herszenyi 2008b]; Collagen IV + H2O -> ? [Cavallo-Medved 2009]; Gelatin + H2O -> ? [Cavallo-Medved 2009, Giusti 2008]; the enzyme is involved in extracellular matrix degradation in caveolae of endothelial cells during tube formation, overview. Cathepsin B regulates both pro- and anti-angiogenic factors and may be a contributor to the angiogenic switch of endothelial cells [Cavallo-Medved 2009]

References:
[Brzin 1988] Brzin, J.; Popovic, T.; Drobnic-Kosorok, M.; Kotnik, M.; Turk, V. Inhibitors of cysteine proteinases from potato (1988), Biol. Chem. Hoppe-Seyler, 369, 233-238.
[Buttle 1988] Buttle, D.J.; Bonner, B.C.; Burnett, D.; Barrett, A.J. A catalytically active high-Mr form of human cathepsin B from sputum (1988), Biochem. J., 254, 693-699.
[Baricos 1988] Baricos, W.H.; Zhou, Y.; Mason, R.W.; Barrett, A.J. Human kidney cathepsins B and L. Characterization and potential role in degradation of glomerular basement membrane (1988), Biochem. J., 252, 301-304.
[Simon 1986] Simon, J.; Duffy, M.J. Characterization of a cathepsin B-like enzyme from breast cancer (1986), Biochem. Soc. Trans., 14, 460.
[Rich 1986] Rich, D.H.; Brown, M.A.; Barrett, A.J. Purification of cathepsin B by a new form of affinity chromatography (1986), Biochem. J., 235, 731-734.
[Gounaris 1982] Gounaris, A.D.; Slater, E.E. Cathepsin B from human renal cortex (1982), Biochem. J., 205, 295-302.
[Barrett 1981] Barrett, A.J.; Kirschke, H. Cathepsin B, Cathepsin H, and cathepsin L (1981), Methods Enzymol., 80, 535-561.
[Evans 1978] Evans, P.; Etherington, D.J. Characterisation of cathepsin B and collagenolytic cathepsin from human placenta (1978), Eur. J. Biochem., 83, 87-97.
[Swanson 1974] Swanson, A.A.; Martin, B.J.; Spicer, S.S. Human placental cathepsin B1. Isolation and some physical properties (1974), Biochem. J., 137, 223-228.
[Musil 1991] Musil, D.; Zucic, D.; Engh, R.A.; Mayr, I.; Huber, R.; Popovic, T.; Turk, V.; Towatari, T.; Katanuma, N.; Bode, W. The refined 2.15 A X-ray crystal structure of human liver cathepsin B: the structural basis for its specificity (1991), EMBO J., 10, 2321-2330.
[Chan 1986] Chan, S.J; San Segundo, B.; McCormick, M.B.; Steiner, D. Nucleotide and predicted amino acid sequences of cloned human and mouse preprocathepsin B cDNAs (1986), Proc. Natl. Acad. Sci. USA, 83, 7721-7725.
[Steed 1998] Steed, P.M.; Lasala, D.; Liebman, J.; Wigg, A.; Clark, K.; Knap, A.K. Characterization of recombinant human cathepsin B expressed at high levels in baculovirus (1998), Protein Sci., 7, 2033-2037.
[Quraishi 2001] Quraishi, O.; Storer, A.C. Identification of internal autoproteolytic cleavage sites within the prosegments of recombinant procathepsin B and procathepsin S. Contribution of a plausible unimolecular autoproteolytic event for the processing of zymogens belonging to the papain family (2001), J. Biol. Chem., 276, 8118-8124.
[Krupa 2002] Krupa, J.C.; Hasnain, S.; Nagler, D.K.; Menard, R.; Mort, J.S. S2' substrate specificity and the role of His110 and His111 in the exopeptidase activity of human cathepsin B (2002), Biochem. J., 361, 613-619.
[Cezari 2002] Cezari, M.H.; Puzer, L.; Juliano, M.A.; Carmona, A.K.; Juliano, L. Cathepsin B carboxydipeptidase specificity analysis using internally quenched fluorescent peptides (2002), Biochem. J., 368, 365-369.
[Therrien 2001] Therrien, C.; Lachance, P.; Sulea, T.; Purisima, E.O.; Qi, H.; Ziomek, E.; Alvarez-Hernandez, A.; Roush, W.R.; Menard, R. Cathepsins X and B can be differentiated through their respective mono- and dipeptidyl carboxypeptidase activities (2001), Biochemistry, 40, 2702-2711.
[Melo 2001] Melo, R.L.; Barbosa Pozzo, R.C.; Alves, L.C.; Perissutti, E.; Caliendo, G.; Santagada, V.; Juliano, L.; Juliano, M.A. Synthesis and hydrolysis by cathepsin B of fluorogenic substrates with the general structure benzoyl-X-ARG-MCA containing non-natural basic amino acids at position X (2001), Biochim. Biophys. Acta, 1547, 82-94.
[Menard 2001] Menard, R.; Therrien, C.; Lachance, P.; Sulea, T.; Qi, H.; Alvarez-Hernandez, A.; Roush, W.R. Cathepsins X and B display distinct activity profiles that can be exploited for inhibitor design (2001), Biol. Chem., 382, 839-845.
[Schaschke 2002] Schaschke, N.; Deluca, D.; Assfalg-Machleidt, I.; Hohneke, C.; Sommerhoff, C.P.; Machleidt, W. Epoxysuccinyl peptide-derived cathepsin B inhibitors: modulating membrane permeability by conjugation with the C-terminal heptapeptide segment of penetratin (2002), Biol. Chem., 383, 849-852.
[Nakagomi 2002] Nakagomi, K.; Fujimura, A.; Maeda, H.; Sadakane, Y.; Fujii, N.; Akizawa, T.; Tanimura, T.; Hatanaka, Y. Isolation of novel peptides, cabin-1, -2, -3, and -4, that inhibit cathepsin B from a thermolysin digest of human plasma (2002), Biol. Pharm. Bull., 25, 564-568.
[Cathers 2002] Cathers, B.E.; Barrett, C.; Palmer, J.T.; Rydzewski, R.M. pH Dependence of inhibitors targeting the occluding loop of cathepsin B (2002), Bioorg. Chem., 30, 264-275.
[Taggart 2001] Taggart, C.C.; Lowe, G.J.; Greene, C.M.; Mulgrew, A.T.; O'Neill, S.J.; Levine, R.L.; McElvaney, N.G. Cathepsin B, L, and S cleave and inactivate secretory leucoprotease inhibitor (2001), J. Biol. Chem., 276, 33345-33352.
[Almeida 2001] Almeida, P.C.; Nantes, I.L.; Chagas, J.R.; Rizzi, C.C.; Faljoni-Alario, A.; Carmona, E.; Juliano, L.; Nader, H.B.; Tersariol, I.L. Cathepsin B activity regulation. Heparin-like glycosaminogylcans protect human cathepsin B from alkaline pH-induced inactivation (2001), J. Biol. Chem., 276, 944-951.
[Del Nery 2000] Del Nery, E.; Alves, L.C.; Melo, R.L.; Cesari, M.H.; Juliano, L.; Juliano, M.A. Specificity of cathepsin B to fluorescent substrates containing benzyl side-chain-substituted amino acids at P1 subsite (2000), J. Protein Chem., 19, 33-38.
[Lindkvist 2006] Lindkvist, B.; Fajardo, I.; Pejler, G.; Borgstrom, A. Cathepsin B activates human trypsinogen 1 but not proelastase 2 or procarboxypeptidase B (2006), Pancreatology, 6, 224-231.
[Cotrin 2004] Cotrin, S.S.; Puzer, L.; de Souza Judice, W.A.; Juliano, L.; Carmona, A.K.; Juliano, M.A. Positional-scanning combinatorial libraries of fluorescence resonance energy transfer peptides to define substrate specificity of carboxydipeptidases: assays with human cathepsin B (2004), Anal. Biochem., 335, 244-252.
[Pan 2005] Pan, X.; Tan, N.; Zeng, G.; Zhang, Y.; Jia, R. Amentoflavone and its derivatives as novel natural inhibitors of human Cathepsin B (2005), Bioorg. Med. Chem., 13, 5819-5825.
[Cunha 2005] Cunha, R.L.; Urano, M.E.; Chagas, J.R.; Almeida, P.C.; Bincoletto, C.; Tersariol, I.L.; Comasseto, J.V. Tellurium-based cysteine protease inhibitors: evaluation of novel organotellurium(IV) compounds as inhibitors of human cathepsin B (2005), Bioorg. Med. Chem. Lett., 15, 755-760.
[Frlan 2006] Frlan, R.; Gobec, S. Inhibitors of cathepsin B (2006), Curr. Med. Chem., 13, 2309-2327.
[Troy 2004] Troy, A.M.; Sheahan, K.; Mulcahy, H.E.; Duffy, M.J.; Hyland, J.M.; ODonoghue, D.P. Expression of cathepsin B and L antigen and activity is associated with early colorectal cancer progression (2004), Eur. J. Cancer, 40, 1610-1616.
[Zeng 2006] Zeng, G.Z.; Pan, X.L.; Tan, N.H.; Xiong, J.; Zhang, Y.M. Natural biflavones as novel inhibitors of cathepsin B and K (2006), Eur. J. Med. Chem., 41, 1247-1552.
[Laurent-Matha 2006] Laurent-Matha, V.; Derocq, D.; Prebois, C.; Katunuma, N.; Liaudet-Coopman, E. Processing of human cathepsin D is independent of its catalytic function and auto-activation: involvement of cathepsins L and B (2006), J. Biochem., 139, 363-371.
[Premzl 2006] Premzl, A.; Turk, V.; Kos, J. Intracellular proteolytic activity of cathepsin B is associated with capillary-like tube formation by endothelial cells in vitro (2006), J. Cell. Biochem., 97, 1230-1240.
[Wieczerzak 2005] Wieczerzak, E.; Jankowska, E.; Rodziewicz-Motowidlo, S.; Gieldon, A.; Lagiewka, J.; Grzonka, Z.; Abrahamson, M.; Grubb, A.; Broemme, D. Novel azapeptide inhibitors of cathepsins B and K. Structural background to increased specificity for cathepsin B (2005), J. Pept. Res., 66 Suppl 1, 1-11.
[Taha 2006] Taha, T.A.; El-Alwani, M.; Hannun, Y.A.; Obeid, L.M. Sphingosine kinase-1 is cleaved by cathepsin B in vitro: Identification of the initial cleavage sites for the protease (2006), FEBS Lett., 580, 6047-6054.
[Schmid 2007] Schmid, B.; Chung, D.E.; Warnecke, A.; Fichtner, I.; Kratz, F. Albumin-binding prodrugs of camptothecin and doxorubicin with an Ala-Leu-Ala-Leu-linker that are cleaved by cathepsin B: synthesis and antitumor efficacy (2007), Bioconjug. Chem., 18, 702-716.
[Serveau-Avesque 2006] Serveau-Avesque, C.; Ferrer-Di Martino, M.; Herve-Grepinet, V.; Hazouard, E.; Gauthier, F.; Diot, E.; Lalmanach, G. Active cathepsins B, H, K, L and S in human inflammatory bronchoalveolar lavage fluids (2006), Biol. Cell., 98, 15-22.
[Myers 2007] Myers, M.C.; Napper, A.D.; Motlekar, N.; Shah, P.P.; Chiu, C.H.; Beavers, M.P.; Diamond, S.L.; Huryn, D.M.; Smith, A.B. Identification and characterization of 3-substituted pyrazolyl esters as alternate substrates for cathepsin B: the confounding effects of DTT and cysteine in biological assays (2007), Bioorg. Med. Chem. Lett., 17, 4761-4766.
[Hoang 2008a] Hoang, V.L.; Li, Y.; Kim, S.K. Cathepsin B inhibitory activities of phthalates isolated from a marine Pseudomonas strain (2008), Bioorg. Med. Chem. Lett., 18, 2083-2088.
[Fujisawa 2007] Fujisawa, A.; Kambe, N.; Saito, M.; Nishikomori, R.; Tanizaki, H.; Kanazawa, N.; Adachi, S.; Heike, T.; Sagara, J.; Suda, T.; Nakahata, T.; Miyachi, Y. Disease-associated mutations in CIAS1 induce cathepsin B-dependent rapid cell death of human THP-1 monocytic cells (2007), Blood, 109, 2903-2911.
[Bueth 2007] Bueth, H.; Luigi Buttigieg, P.; Ostafe, R.; Rehders, M.; Dannenmann, S.R.; Schaschke, N.; Stark, H.J.; Boukamp, P.; Brix, K. Cathepsin B is essential for regeneration of scratch-wounded normal human epidermal keratinocytes (2007), Eur. J. Cell Biol., 86, 747-761.
[Sandes 2007] Sandes, E.; Lodillinsky, C.; Cwirenbaum, R.; Argueelles, C.; Casabe, A.; Eijan, A.M. Cathepsin B is involved in the apoptosis intrinsic pathway induced by Bacillus Calmette-Guerin in transitional cancer cell lines (2007), Int. J. Mol. Med., 20, 823-828.
[Gunatilleke 2008a] Gunatilleke, S.S.; de Oliveira, C.A.; McCammon, J.A.; Barrios, A.M. Inhibition of cathepsin B by Au(I) complexes: a kinetic and computational study (2008), J. Biol. Inorg. Chem., 13, 555-561.
[Nagaraj 2006] Nagaraj, N.S.; Vigneswaran, N.; Zacharias, W. Cathepsin B mediates TRAIL-induced apoptosis in oral cancer cells (2006), J. Cancer Res. Clin. Oncol., 132, 171-183.
[Hasan 2006] Hasan, L.; Mazzucchelli, L.; Liebi, M.; Lis, M.; Hunger, R.E.; Tester, A.; Overall, C.M.; Wolf, M. Function of liver activation-regulated chemokine/CC chemokine ligand 20 is differently affected by cathepsin B and cathepsin D processing (2006), J. Immunol., 176, 6512-6522.
[Gunatilleke 2008b] Gunatilleke, S.S.; Barrios, A.M. Tuning the Au(I)-mediated inhibition of cathepsin B through ligand substitutions (2008), J. Inorg. Biochem., 102, 555-563.
[Link 2007] Link, M.A.; Silva, L.A.; Schaffer, P.A. Cathepsin B mediates cleavage of herpes simplex virus type 1 origin binding protein (OBP) to yield OBPC-1, and cleavage is dependent upon viral DNA replication (2007), J. Virol., 81, 9175-9182.
[Rhee 2009] Rhee, S.H.; Kang, J.; Nahm, D.S. Cystatins and cathepsin B during orthodontic tooth movement (2009), Am. J. Orthod. Dentofacial. Orthop., 135, 99-105.
[Hamer 2009] Hamer, I.; Delaive, E.; Dieu, M.; Abdel-Sater, F.; Mercy, L.; Jadot, M.; Arnould, T. Up-regulation of cathepsin B expression and enhanced secretion in mitochondrial DNA-depleted osteosarcoma cells (2009), Biol. Cell, 101, 31-41.
[Caglic 2009] Caglic, D.; Kosec, G.; Bojic, L.; Reinheckel, T.; Turk, V.; Turk, B. Murine and human cathepsin B exhibit similar properties: possible implications for drug discovery (2009), Biol. Chem., 390, 175-179.
[Kim 2008] Kim, S.H.; Jhon, D.J.; Song, J.H.; No, J.S.; Kang, N.S. Effect of novel N-cyano-tetrahydro-pyridazine compounds, a class of cathepsin K inhibitors, on the bone resorptive activity of mature osteoclasts (2008), Bioorg. Med. Chem. Lett., 18, 3988-3991.
[Herszenyi 2008a] Herszenyi, L.; Farinati, F.; Cardin, R.; Istvan, G.; Molnar, L.D.; Hritz, I.; De Paoli, M.; Plebani, M.; Tulassay, Z. Tumor marker utility and prognostic relevance of cathepsin B, cathepsin L, urokinase-type plasminogen activator, plasminogen activator inhibitor type-1, CEA and CA 19-9 in colorectal cancer (2008), BMC Cancer, 8, 194.
[Abu Ajaj 2009] Abu Ajaj, K.; Graeser, R.; Fichtner, I.; Kratz, F. In vitro and in vivo study of an albumin-binding prodrug of doxorubicin that is cleaved by cathepsin B (2009), Cancer Chemother. Pharmacol., 64, 413-418.
[Hwang 2009a] Hwang, J.H.; Lee, S.H.; Lee, K.H.; Lee, K.Y.; Kim, H.; Ryu, J.K.; Yoon, Y.B.; Kim, Y.T. Cathepsin B is a target of Hedgehog signaling in pancreatic cancer (2009), Cancer Lett., 273, 266-272.
[Herszenyi 2008b] Herszenyi, L.; Istvan, G.; Cardin, R.; De Paoli, M.; Plebani, M.; Tulassay, Z.; Farinati, F. Serum cathepsin B and plasma urokinase-type plasminogen activator levels in gastrointestinal tract cancers (2008), Eur. J. Cancer Prev., 17, 438-445.
[Cavallo-Medved 2009] Cavallo-Medved, D.; Rudy, D.; Blum, G.; Bogyo, M.; Caglic, D.; Sloane, B.F. Live-cell imaging demonstrates extracellular matrix degradation in association with active cathepsin B in caveolae of endothelial cells during tube formation (2009), Exp. Cell Res., 315, 1234-1246.
[Tsai 2009] Tsai, H.T.; Wang, P.H.; Tee, Y.T.; Lin, L.Y.; Hsieh, Y.S.; Yang, S.F. Imbalanced serum concentration between cathepsin B and cystatin C in patients with pelvic inflammatory disease (2009), Fertil. Steril., 91, 549-555.
[Czyzewska 2008] Czyzewska, J.; Guzinska-Ustymowicz, K.; Kemona, A.; Bandurski, R. The expression of matrix metalloproteinase 9 and cathepsin B in gastric carcinoma is associated with lymph node metastasis, but not with postoperative survival (2008), Folia Histochem. Cytobiol., 46, 57-64.
[Devetzi 2009] Devetzi, M.; Scorilas, A.; Tsiambas, E.; Sameni, M.; Fotiou, S.; Sloane, B.F.; Talieri, M. Cathepsin B protein levels in endometrial cancer: Potential value as a tumour biomarker (2009), Gynecol. Oncol., 112, 531-536.
[Redzynia 2008] Redzynia, I.; Ljunggren, A.; Abrahamson, M.; Mort, J.S.; Krupa, J.C.; Jaskolski, M.; Bujacz, G. Displacement of the occluding loop by the parasite protein, chagasin, results in efficient inhibition of human cathepsin B (2008), J. Biol. Chem., 283, 22815-22825.
[Yamaguchi 2008] Yamaguchi, T.; Naruishi, K.; Arai, H.; Nishimura, F.; Takashiba, S. IL-6/sIL-6R enhances cathepsin B and L production via caveolin-1-mediated JNK-AP-1 pathway in human gingival fibroblasts (2008), J. Cell. Physiol., 217, 423-432.
[Elkaim 2008] Elkaim, R.; Werner, S.; Kocgozlu, L.; Tenenbaum, H. P. gingivalis regulates the expression of cathepsin B and cystatin C (2008), J. Dent. Res., 87, 932-936.
[Ha 2008] Ha, S.D.; Martins, A.; Khazaie, K.; Han, J.; Chan, B.M.; Kim, S.O. Cathepsin B is involved in the trafficking of TNF-alpha-containing vesicles to the plasma membrane in macrophages (2008), J. Immunol., 181, 690-697.
[Fricker 2008] Fricker, S.P.; Mosi, R.M.; Cameron, B.R.; Baird, I.; Zhu, Y.; Anastassov, V.; Cox, J.; Doyle, P.S.; Hansell, E.; Lau, G.; Langille, J.; Olsen, M.; Qin, L.; Skerlj, R.; Wong, R.S.; Santucci, Z.; McKerrow, J.H. Metal compounds for the treatment of parasitic diseases (2008), J. Inorg. Biochem., 102, 1839-1845.
[Giusti 2008] Giusti, I.; D'Ascenzo, S.; Millimaggi, D.; Taraboletti, G.; Carta, G.; Franceschini, N.; Pavan, A.; Dolo, V. Cathepsin B mediates the pH-dependent proinvasive activity of tumor-shed microvesicles (2008), Neoplasia, 10, 481-488.
[Schenker 2008] Schenker, P.; Alfarano, P.; Kolb, P.; Caflisch, A.; Baici, A. A double-headed cathepsin B inhibitor devoid of warhead (2008), Protein Sci., 17, 2145-2155.
[Aoki 2008] Aoki, T.; Kataoka, H.; Ishibashi, R.; Nozaki, K.; Hashimoto, N. Cathepsin B, K, and S are expressed in cerebral aneurysms and promote the progression of cerebral aneurysms (2008), Stroke, 39, 2603-2610.
[Geraghty 2008] Geraghty, P.; Rogan, M.P.; Greene, C.M.; Brantly, M.L.; ONeill, S.J.; Taggart, C.C.; McElvaney, N.G. Alpha-1-antitrypsin aerosolised augmentation abrogates neutrophil elastase-induced expression of cathepsin B and matrix metalloprotease 2 in vivo and in vitro (2008), Thorax, 63, 621-626.
[Wang 2008] Wang, C.; Jiang, Z.; Yao, J.; Wu, X.; Sun, L.; Liu, C.; Duan, W.; Yan, M.; Sun, L.; Liu, J.; Zhang, L. Participation of cathepsin B in emodin-induced apoptosis in HK-2 cells (2008), Toxicol. Lett., 181, 196-204.
[Colin 2009] Colin, C.; Voutsinos-Porche, B.; Nanni, I.; Fina, F.; Metellus, P.; Intagliata, D.; Baeza, N.; Bouvier, C.; Delfino, C.; Loundou, A.; Chinot, O.; Lah, T.; Kos, J.; Martin, P.M.; Ouafik, L.; Figarella-Branger, D. High expression of cathepsin B and plasminogen activator inhibitor type-1 are strong predictors of survival in glioblastomas (2009), Acta Neuropathol., 118, 745-754.
[Li 2009a] Li, J.H.; DAlessio, A.; Pober, J.S. Lipopolysaccharide can trigger a cathepsin B-dependent programmed death response in human endothelial cells (2009), Am. J. Pathol., 175, 1124-1135.
[Momeny 2010] Momeny, M.; Malehmir, M.; Zakidizaji, M.; Ghasemi, R.; Ghadimi, H.; Shokrgozar, M.A.; Emami, A.H.; Nafissi, S.; Ghavamzadeh, A.; Ghaffari, S.H. Silibinin inhibits invasive properties of human glioblastoma U87MG cells through suppression of cathepsin B and nuclear factor kappa B-mediated induction of matrix metalloproteinase 9 (2010), Anticancer Drugs, 21, 252-260.
[Morishige 2010] Morishige, T.; Yoshioka, Y.; Tanabe, A.; Yao, X.; Tsunoda, S.; Tsutsumi, Y.; Mukai, Y.; Okada, N.; Nakagawa, S. Titanium dioxide induces different levels of IL-1beta production dependent on its particle characteristics through caspase-1 activation mediated by reactive oxygen species and cathepsin B (2010), Biochem. Biophys. Res. Commun., 392, 160-165.
[Hwang 2009b] Hwang, S.Y.; Yoo, B.C.; Jung, J.W.; Oh, E.S.; Hwang, J.S.; Shin, J.A.; Kim, S.Y.; Cha, S.H.; Han, I.O. Induction of glioma apoptosis by microglia-secreted molecules: The role of nitric oxide and cathepsin B (2009), Biochim. Biophys. Acta, 1793, 1656-1668.
[Cunha 2009] Cunha, R.L.; Gouvea, I.E.; Feitosa, G.P.; Alves, M.F.; Broemme, D.; Comasseto, J.V.; Tersariol, I.L.; Juliano, L. Irreversible inhibition of human cathepsins B, L, S and K by hypervalent tellurium compounds (2009), Biol. Chem., 390, 1205-1212.
[Pucer 2010] Pucer, A.; Castino, R.; Mirkovi?, B.; Falnoga, I.; Slejkovec, Z.; Isidoro, C.; Lah, T.T. Differential role of cathepsins B and L in autophagy-associated cell death induced by arsenic trioxide in U87 human glioblastoma cells (2010), Biol. Chem., 391, 519-531.
[Song 2010] Song, G.; Bailey, D.W.; Dunlap, K.A.; Burghardt, R.C.; Spencer, T.E.; Bazer, F.W.; Johnson, G.A. Cathepsin B, cathepsin L, and cystatin C in the porcine uterus and placenta: potential roles in endometrial/placental remodeling and in fluid-phase transport of proteins secreted by uterine epithelia across placental areolae (2010), Biol. Reprod., 82, 854-864.
[Li 2009b] Li, J.; Petrassi, H.; Tumanut, C.; Masick, B.; Trussell, C.; Harris, J. Substrate optimization for monitoring cathepsin C activity in live cells (2009), Bioorg. Med. Chem., 17, 1064-1070.
[Kenig 2010] Kenig, S.; Alonso, M.B.; Mueller, M.M.; Lah, T.T. Glioblastoma and endothelial cells cross-talk, mediated by SDF-1, enhances tumour invasion and endothelial proliferation by increasing expression of cathepsins B, S, and MMP-9 (2010), Cancer Lett., 289, 53-61.
[Colella 2010] Colella, R.; Lu, G.; Glazewski, L.; Korant, B.; Matlapudi, A.; England, M.R.; Craft, C.; Frantz, C.N.; Mason, R.W. Induction of cell death in neuroblastoma by inhibition of cathepsins B and L (2010), Cancer Lett., 294, 195-203.
[Bhoopathi 2010] Bhoopathi, P.; Chetty, C.; Gujrati, M.; Dinh, D.H.; Rao, J.S.; Lakka, S. Cathepsin B facilitates autophagy-mediated apoptosis in SPARC overexpressed primitive neuroectodermal tumor cells (2010), Cell Death Differ., 17, 1529-1539.
[Tomoo 2010] Tomoo, K. Development of cathepsin inhibitors and structure-based design of cathepsin B-specific inhibitor (2010), Curr. Top. Med. Chem., 10, 696-707.
[Huryn 2009] Huryn, D.M.; Smith, A.B. The identification, characterization and optimization of small molecule probes of cysteine proteases: experiences of the Penn center for molecular discovery with cathepsin B and cathepsin L (2009), Curr. Top. Med. Chem., 9, 1206-1216.
[Spencer 2009a] Spencer, J.; Casini, A.; Zava, O.; Rathnam, R.P.; Velhanda, S.K.; Pfeffer, M.; Callear, S.K.; Hursthouse, M.B.; Dyson, P.J. Excellent correlation between cathepsin B inhibition and cytotoxicity for a series of palladacycles (2009), Dalton Trans., 2009, 10731-10735.
[Casini 2010] Casini, A.; Edafe, F.; Erlandsson, M.; Gonsalvi, L.; Ciancetta, A.; Re, N.; Ienco, A.; Messori, L.; Peruzzini, M.; Dyson, P.J. Rationalization of the inhibition activity of structurally related organometallic compounds against the drug target cathepsin B by DFT (2010), Dalton Trans., 39, 5556-5563.
[Kolwijck 2010a] Kolwijck, E.; Kos, J.; Obermajer, N.; Span, P.N.; Thomas, C.M.; Massuger, L.F.; Sweep, F.C. The balance between extracellular cathepsins and cystatin C is of importance for ovarian cancer (2010), Eur. J. Clin. Invest., 40, 591-599.
[Mirkovic 2009] Mirkovic, B.; Premzl, A.; Hodnik, V.; Doljak, B.; Jevnikar, Z.; Anderluh, G.; Kos, J. Regulation of cathepsin B activity by 2A2 monoclonal antibody (2009), FEBS J., 276, 4739-4751.
[Pungercar 2009] Pungercar, J.R.; Caglic, D.; Sajid, M.; Dolinar, M.; Vasiljeva, O.; Pozgan, U.; Turk, D.; Bogyo, M.; Turk, V.; Turk, B. Autocatalytic processing of procathepsin B is triggered by proenzyme activity (2009), FEBS J., 276, 660-668.
[Moles 2009] Moles, A.; Tarrats, N.; Fernandez-Checa, J.C.; Mari, M. Cathepsins B and D drive hepatic stellate cell proliferation and promote their fibrogenic potential (2009), Hepatology, 49, 1297-1307.
[Reich 2009] Reich, M.; Wieczerzak, E.; Jankowska, E.; Palesch, D.; Boehm, B.O.; Burster, T. Specific cathepsin B inhibitor is cell-permeable and activates presentation of TTC in primary human dendritic cells (2009), Immunol. Lett., 123, 155-159.
[Beckham 2009] Beckham, S.A.; Piedrafita, D.; Phillips, C.I.; Samarawickrema, N.; Law, R.H.; Smooker, P.M.; Quinsey, N.S.; Irving, J.A.; Greenwood, D.; Verhelst, S.H.; Bogyo, M.; Turk, B.; Coetzer, T.H.; Wijeyewickrema, L.C.; Spithill, T.W.; Pike, R.N. A major cathepsin B protease from the liver fluke Fasciola hepatica has atypical active site features and a potential role in the digestive tract of newly excysted juvenile parasites (2009), Int. J. Biochem. Cell Biol., 41, 1601-1612.
[Kolwijck 2010b] Kolwijck, E.; Massuger, L.F.; Thomas, C.M.; Span, P.N.; Krasovec, M.; Kos, J.; Sweep, F.C. Cathepsins B, L and cystatin C in cyst fluid of ovarian tumors (2010), J. Cancer Res. Clin. Oncol., 136, 771-778.
[Duncan 2009] Duncan, J.A.; Gao, X.; Huang, M.T.; OConnor, B.P.; Thomas, C.E.; Willingham, S.B.; Bergstralh, D.T.; Jarvis, G.A.; Sparling, P.F.; Ting, J.P. Neisseria gonorrhoeae activates the proteinase cathepsin B to mediate the signaling activities of the NLRP3 and ASC-containing inflammasome (2009), J. Immunol., 182, 6460-6469.
[Zhou 2010] Zhou, Z.; Wang, Y.; Bryant, S.H. QSAR models for predicting cathepsin B inhibition by small molecules - continuous and binary QSAR models to classify cathepsin B inhibition activities of small molecules (2010), J. Mol. Graph. Model., 28, 714-727.
[Puissant 2010] Puissant, A.; Colosetti, P.; Robert, G.; Cassuto, J.P.; Raynaud, S.; Auberger, P. Cathepsin B release after imatinib-mediated lysosomal membrane permeabilization triggers BCR-ABL cleavage and elimination of chronic myelogenous leukemia cells (2010), Leukemia, 24, 115-124.
[Joy 2010] Joy, B.; Sivadasan, R.; Abraham T, E.; John, M.; Sobhan, P.K.; Seervi, M.; Santhoshkumar, T.R. Lysosomal destabilization and cathepsin B contributes for cytochrome c release and caspase activation in embelin-induced apoptosis (2010), Mol. Carcinog., 49, 324-336.
[Gole 2009] Gole, B.; Duran Alonso, M.B.; Dolenc, V.; Lah, T. Post-translational regulation of cathepsin B, but not of other cysteine cathepsins, contributes to increased glioblastoma cell invasiveness in vitro (2009), Pathol. Oncol. Res., 15, 711-723.
[Murata 2010] Murata, R.M.; Yatsuda, R.; dos Santos, M.H.; Kohn, L.K.; Martins, F.T.; Nagem, T.J.; Alencar, S.M.; de Carvalho, J.E.; Rosalen, P.L. Antiproliferative effect of benzophenones and their influence on cathepsin activity (2010), Phytother. Res., 24, 379-383.
[Bien 2010] Bien, S.; Rimmbach, C.; Neumann, H.; Niessen, J.; Reimer, E.; Ritter, C.A.; Rosskopf, D.; Cinatl, J.; Michaelis, M.; Schroeder, H.W.; Kroemer, H.K. Doxorubicin-induced cell death requires cathepsin B in HeLa cells (2010), Biochem. Pharmacol., 80, 1466-1477.
[Costa 2010] Costa, M.G.; Batista, P.R.; Shida, C.S.; Robert, C.H.; Bisch, P.M.; Pascutti, P.G. How does heparin prevent the pH inactivation of cathepsin B? Allosteric mechanism elucidated by docking and molecular dynamics (2010), BMC Genomics, 11 Suppl 5, S5.
[Valadares 2010] Valadares, N.F.; Dellamano, M.; Soares-Costa, A.; Henrique-Silva, F.; Garratt, R.C. Molecular determinants of improved cathepsin B inhibition by new cystatins obtained by DNA shuffling (2010), BMC Struct. Biol., 10, 30.
[Asai 2011] Asai, M.; Yagishita, S.; Iwata, N.; Saido, T.C.; Ishiura, S.; Maruyama, K. An alternative metabolic pathway of amyloid precursor protein C-terminal fragments via cathepsin B in a human neuroglioma model (2011), FASEB J., 25, 3720-3730.
[Wisastra 2011] Wisastra, R.; Ghizzoni, M.; Maarsingh, H.; Minnaard, A.J.; Haisma, H.J.; Dekker, F.J. Isothiazolones; thiol-reactive inhibitors of cysteine protease cathepsin B and histone acetyltransferase PCAF (2011), Org. Biomol. Chem., 9, 1817-1822.
[Gogiel 2012] Gogiel, T.; Galewska, Z.; Romanowicz, L. Differential distribution of cathepsin B in human umbilical cord tissues (2012), Acta Biochim. Pol., 59, 679-684.
[Kim 2013] Kim, C.J.; Lee, D.I.; Zhang, D.; Lee, C.H.; Ahn, I.S. New strategy for selective and sensitive assay of cathepsin B using a dityrosine-based material (2013), Anal. Biochem., 435, 166-173.
[Wyczalkowska-Tomasik 2012] Wyczalkowska-Tomasik, A.; Plczek, L. Cathepsin B and L activity in the serum during the human aging process: cathepsin B and L in aging (2012), Arch. Gerontol. Geriatr., 55, 735-738.
[Morchang 2013] Morchang, A.; Panaampon, J.; Suttitheptumrong, A.; Yasamut, U.; Noisakran, S.; Yenchitsomanus, P.T.; Limjindaporn, T. Role of cathepsin B in dengue virus-mediated apoptosis (2013), Biochem. Biophys. Res. Commun., 438, 20-25.
[Sosic 2013] Sosic, I.; Mirkovic, B.; Arenz, K.; Stefane, B.; Kos, J.; Gobec, S. Development of new cathepsin B inhibitors: combining bioisosteric replacements and structure-based design to explore the structure-activity relationships of nitroxoline derivatives (2013), J. Med. Chem., 56, 521-533.
[Edem 2014] Edem, P.E.; Czorny, S.; Valliant, J.F. Synthesis and evaluation of radioiodinated acyloxymethyl ketones as activity-based probes for cathepsin B (2014), J. Med. Chem., 57, 9564-9577.
[Bian 2015] Bian, B.; Mongrain, S.; Cagnol, S.; Langlois, M.; Boulanger, J.; Bernatchez, G.; Carrier, J.; Boudreau, F.; Rivard, N. Cathepsin B promotes colorectal tumorigenesis, cell invasion, and metastasis (2015), Mol. Carcinog., 55, 671-687.
[Zhang 2017] Zhang, X.; Yang, X.; Wang, H.; Li, S.; Guo, K.; Jiang, D.; Xiao, J.; Liang, D. Design, synthesis, and structure-activity relationship study of epoxysuccinyl-peptide derivatives as cathepsin B inhibitors (2017), Biol. Pharm. Bull., 40, 1240-1246 .
[Schmitz 2019] Schmitz, J.; Gilberg, E.; Loeser, R.; Bajorath, J.; Bartz, U.; Guetschow, M. Cathepsin B Active site mapping with peptidic substrates and inhibitors (2019), Bioorg. Med. Chem., 27, 1-15 .
[Sosic 2018] Sosic, I.; Mitrovic, A.; Curic, H.; Knez, D.; Brodnik Zugelj, H.; Stefane, B.; Kos, J.; Gobec, S. Cathepsin B inhibitors Further exploration of the nitroxoline core (2018), Bioorg. Med. Chem. Lett., 28, 1239-1247 .
[Mijanovic 2019] Mijanovic, O.; Brankovic, A.; Panin, A.N.; Savchuk, S.; Timashev, P.; Ulasov, I.; Lesniak, M.S. Cathepsin B A sellsword of cancer progression (2019), Cancer Lett., 449, 207-214 .
[Chen 2018] Chen, N.; Ou, Z.; Zhang, W.; Zhu, X.; Li, P.; Gong, J. Cathepsin B regulates non-canonical NLRP3 inflammasome pathway by modulating activation of caspase-11 in Kupffer cells (2018), Cell Prolif., 51, e12487 .
[Kryczka 2019] Kryczka, J.; Papiewska-Pajak, I.; Kowalska, M.A.; Boncela, J. Cathepsin B is upregulated and mediates ECM degradation in dolon adenocarcinoma HT29 cells overexpressing snail (2019), Cells, 8, 203 .
[Ramalho 2015] Ramalho, S.D.; de Sousa, L.R.; Burger, M.C.; Lima, M.I.; da Silva, M.F.; Fernandes, J.B.; Vieira, P.C. Evaluation of flavonols and derivatives as human cathepsin B inhibitor (2015), Nat. Prod. Res., 29, 2212-2214 .